# Sarcoma
Organism: Homo sapiens
Source: DisGeNet, disease

Members (25):
- CIC, CSF2, FLT4, GSTP1, HRAS, IFNG, JUN, MAML3, MCL1, MDM2, MDM4, MTAP, NF1, PAX3, PDGFRA, PIK3CA, PRAME, RB1, RECQL4, SMARCA4, SOX2, SQSTM1, TNF, TNFRSF11A, TP53